kelch-like protein 18
KEGG ortholog K10455
Symbol: KLHL18

[Functional classification]
* KEGG Orthology (KO) > Brite Hierarchies > Protein families: genetic information processing > Ubiquitin system
* Ubiquitin system > Ubiquitin ligases (E3) > Multi subunit Ring-finger type E3 > Cul3 complex > Adoptor and target recognizing subunit (BTB)

[Genes in model organisms]
* Homo sapiens (human): KLHL18
* Mus musculus (house mouse): Klhl18
* Drosophila melanogaster (fruit fly): KLHL18
* Caenorhabditis elegans (nematode): kel-3
* Rattus norvegicus (rat): Klhl18
* Danio rerio (zebrafish): klhl18

[References]
* Moghe S et al. The CUL3-KLHL18 ligase regulates mitotic entry and ubiquitylates Aurora-A. Biol Open 1:82-91 (2012) doi:10.1242/bio.2011018
